Caption: Schematic illustration showing the effect of IL-32. (A) Schematic illustration showing the effect of IL-32 on the BMP pathway and IL-6 induction. In the presence of BMP4, it feeds the loop and binds to the BMP receptor, activating SMAD and thus regulating gene expression. IL-6 is inhibited by this regulation. On the other hand, in the presence of IL-32, IL-6 is induced and activates several pathways. One of these pathways is ERK, which in turn inhibits SMAD. Therefore, IL-6 induced by IL-32 acts as negative feedback for the BMP pathway, as results of cell proliferation increased. IL-32 was found to increase the expression (either directly or indirectly) of the connective tissue growth factor (cTGF), as results of spindle-shape transformation increased, and thus invasion and metastasis occurred. (B) Schematic illustration showing the different effects of IL-32 isoform in AML. IL-32γ was shown to induce TNF-α production and activate NF-κB and MAPK signaling pathways and therefore, increased proliferation and survival. Whereas, IL-32θ was shown to inhibit TNF-α and phosphorylated p38 MAPK and NF-κB, thus, reducing cancer progression. This makes IL-32θ to be considered a potent inhibitor of TNF-α in patients with AML. Figure created by BioRender App.
Paper: A Paradoxical Effect of Interleukin-32 Isoforms on Cancer. Saerok Shim, et al. Front Immunol. 2022;13:837590. PMC8913503, F1
Pathway figure: Paradoxical Effect of Interleukin-32 Isoforms on Cancer
